Reaction: H(+) (MNXM1) [side 1] + Dihydrokalafungin (MNXM3977) [side 2] + ADP (MNXM40333) [side 1] + phosphate (MNXM9) [side 1] = Dihydrokalafungin (MNXM3977) [side 1] + ATP (MNXM3) [side 1] + H2O (WATER) [side 1]
Mass and charge balanced. Transport between compartments.

The same reaction in each source database:
- ModelSEED: H2O [inside] + ATP [inside] + Dihydrokalafungin [inside] = ADP [inside] + Phosphate [inside] + H+ [inside] + Dihydrokalafungin [outside]

Names: xenobiotic-transporting ATPase; 3.6.3.44-RXN.ce.metaexp.CPD1A0-6117_CPD1A0-6117; ATP phosphohydrolase (steroid-exporting); ATP phosphohydrolase (xenobiotic-exporting); MDR protein; P-glycoprotein; PDR protein; multidrug-resistance protein; pleiotropic-drug-resistance protein; steroid-transporting ATPase
EC numbers: 3.6.3.44 (Transferred entry: 7.6.2.2)
Source identifiers: ModelSEED rxn18882
MetaNetX MNXR175184
